HRD1 (SGD:S000005373)
Organism: Saccharomyces cerevisiae S288C
Type: Gene Ontology causal activity model

Annotated activities:
- HRD1 acts in ERAD pathway [PMID 11146622]
- HRD1 acts in fungal-type cell wall organization [PMID 18971375]
- HRD1 acts in ERAD pathway (input HMG2) [PMID 17035235]
- HRD1 acts in protein autoubiquitination [PMID 27321670]
- HRD1 acts in endoplasmic reticulum unfolded protein response [PMID 22298424]
- HRD1 acts in retrograde protein transport, ER to cytosol [PMID 27321670]
- HRD1 has ubiquitin-protein transferase activity [PMID 11146622]
- HRD1 has zinc ion binding [PMID 30358795]
Other statements:
- HRD1 (located in endoplasmic reticulum membrane) [PMID 9437001]
- HRD1 (located in endoplasmic reticulum) [PMID 27831485]
- HRD1 (part of Hrd1p ubiquitin ligase ERAD-L complex) [PMID 16873066]
- HRD1 (part of Hrd1p ubiquitin ligase ERAD-M complex) [PMID 16873066]